Reaction: UDP + H(+) + Anthocyanidin 3-O-beta-D-sambubioside = UDP-alpha-D-xylose + Anthocyanidin 3-O-beta-D-glucoside
Mass and charge balanced.
Compounds:
- UDP (MNXM1102128; chebi:58223), C9H11N2O12P2, charge -3, SMILES O=C1C=CN([C@@H]2O[C@H](COP(=O)([O-])OP(=O)([O-])[O-])[C@@H](O)[C@H]2O)C(=O)N1
- H(+) (MNXM1; mnx:PROTON), H, charge 1, SMILES [H+]
- Anthocyanidin 3-O-beta-D-sambubioside (MNXM744122; seedM:cpd31117), C26H26O14*2, charge 0, SMILES [*]C1=CC(C2=C(O[C@@H]3O[C@H](CO)[C@@H](O)[C@H](O)[C@H]3O[C@@H]3OC[C@@H](O)[C@H](O)[C@H]3O)C=C3C(=O)C=C(O)C=C3O2)=CC([*])=C1O
- UDP-alpha-D-xylose (MNXM1363954; chebi:57632), C14H20N2O16P2, charge -2, SMILES O=C1C=CN([C@@H]2O[C@H](COP(=O)([O-])OP(=O)([O-])O[C@H]3OC[C@@H](O)[C@H](O)[C@H]3O)[C@@H](O)[C@H]2O)C(=O)N1
- Anthocyanidin 3-O-beta-D-glucoside (MNXM738239; seedM:cpd19166), C21H18O10*2, charge 0, SMILES [*]C1=CC(C2=C(O[C@@H]3O[C@H](CO)[C@@H](O)[C@H](O)[C@H]3O)C=C3C(=O)C=C(O)C=C3O2)=CC([*])=C1O

The same reaction in each source database:
- ModelSEED: UDP-xylose + Anthocyanidin 3-O-beta-D-glucoside = UDP + Anthocyanidin 3-O-beta-D-sambubioside

Names: UDP-alpha-D-xylose:anthocyanidin-3-O-beta-D-glucoside 2'''-O-xylosyltransferase; anthocyanidin 3-O-glucoside 2'''-O-xylosyltransferase
EC numbers: 2.4.2.51 (anthocyanidin 3-O-glucoside 2'''-O-xylosyltransferase)
Source identifiers: ModelSEED rxn40105
MetaNetX MNXR183329
